LexA regulon
Pseudomonas putida KT2440, RegPrecise 3

Biological process: SOS response
Effector: DNA damage
Regulator family: LexA
Regulator locus tag: PP2143
Regulog: LexA - Pseudomonadaceae
Regulator type: Transcription factor
Regulation mode: repressor
Size: 20 genes in 16 operons
Method: comparative genomics reconstruction; positions are relative to the first gene's start codon

Regulated operons:
- PF07867. Site: ACTGTATGTGCATACAGC at -36 (score 5.3). Genes: PF07867 (PP2452): Conserved hypothetical protein.
- dinG. Site: ACTGAAAATATATCCAGC at -38 (score 5.4). Genes: dinG (PP1125): ATP-dependent helicase DinG/Rad3.
- PF04055. Site: ACTGTATATTAATACAGT at -31 (score 6). Genes: PF04055 (PP0099): DNA repair photolyase.
- yebG. Site: ACTGTATATAGATACAGT at -58 (score 5.9). Genes: yebG (PP4616): SOS regulon DNA damage-inducible protein.
- topB. Site: CCTGTACATCCATCCAGA at -86 (score 4.5). Genes: topB (PP4019): DNA topoisomerase III (EC 5.99.1.2).
- recA-recX. Site: ACTGGCTACTTATACAGG at -60 (score 4.8). Genes: recA (PP1629): Recombinase A; recX (PP1630): Regulatory protein RecX.
- dinB. Site: TCTGTATGAATTTACAGT at -32 (score 5.3). Genes: dinB (PP1203): DNA polymerase IV (EC 2.7.7.7).
- PA0922. Site: GCTGTATATAAATACAGT at -32 (score 5.7). Genes: PA0922 (PP2109): Predicted replication protein.
- lexA-sulA. Sites: ACTGTATATAATTCCAGT at -46 (score 5.7); ACTGTACAAAAAGACAGA at -27 (score 5.4). Genes: lexA (PP2143): SOS-response repressor and protease LexA (EC 3.4.21.88); sulA (PP2142): Cell division inhibitor sulA.
- recN. Site: ACTGTATAAATAACCAGA at -41 (score 5.9). Genes: recN (PP4729): DNA repair protein RecN.
- PF07867. Site: ACTGTCTATGCATACAGT at -36 (score 5.3). Genes: PF07867 (PP3901): Conserved hypothetical protein.
- PSEEN2356-PSEEN2355. Site: ACTGTATGAATACTCAGT at -5 (score 5.3). Genes: PSEEN2356 (PP2924): Radical SAM domain protein; PSEEN2355 (PP2923): Domain often clustered or fused with uracil-DNA glycosylase.
- PF08774-COG1199. Site: TCTGTATGTATAAACAGT at -46 (score 5.6). Genes: PF08774 (PP2838): Hypothetical protein, restriction endonuclease-like VRR-NUC domain; COG1199 (PP2839): Rad3-related DNA helicases.
- uvrB. Site: ACTGGCTAAATTTACAGC at -39 (score 5). Genes: uvrB (PP1974): Excinuclease ABC subunit B.
- PF07130. Site: ACTGTATATAGATACAGT at -58 (score 5.9). Genes: PF07130 (PP4616): Conserved hypothetical protein.
- PF07867. Site: ACTGTACGAATATACAGC at 9 (score 5.5). Genes: PF07867 (PP3773): Hypothetical protein.
